sushi repeat-containing protein SRPX
KEGG ortholog K23818
Symbol: SRPX

[Functional classification]
- KEGG Orthology (KO) > Brite Hierarchies > Protein families: signaling and cellular processes > Domain-containing proteins not elsewhere classified
- Domain-containing proteins not elsewhere classified > Other domain-containing proteins > Sushi domain-containing proteins

[Genes in model organisms]
- Homo sapiens (human): SRPX
- Mus musculus (house mouse): Srpx
- Rattus norvegicus (rat): Srpx
- Danio rerio (zebrafish): srpx

[References]
- Meindl A et al. A gene (SRPX) encoding a sushi-repeat-containing protein is deleted in patients with X-linked retinitis pigmentosa. Hum Mol Genet 4:2339-46 (1995) PMID:8634708
